Organism: Escherichia coli K-12 MG1655
General function: plasma membrane

Gene Ontology
Function: plasma membrane

Protein: Uncharacterized lipoprotein YgdR (ygdR, b2833, UniProt P65294)